Chlorogenic Acid
Rattus norvegicus, Comparative Toxicogenomics Database, MeSH D002726

Chlorogenic Acid results in increased expression of protein:
- Cyp19a1, Esr2, Fshr, Star (PMID 29899696)

Chlorogenic Acid results in decreased expression of protein:
- Esr1 (PMID 29899696)
- Itgb2 (PMID 21414398)

Chlorogenic Acid results in decreased activity of protein:
- Mgst1 (PMID 16125204)

Interactions in context:
- Chlorogenic Acid inhibits the reaction [Carbon Tetrachloride results in increased expression of ACTA2 mRNA] (PMID 23146752)
- Chlorogenic Acid inhibits the reaction [Carbon Tetrachloride results in increased expression of ACTA2 protein] (PMID 23146752)
- Chlorogenic Acid inhibits the reaction [Carbon Tetrachloride results in decreased expression of ALB protein] (PMID 23146752)
- Chlorogenic Acid inhibits the reaction [Glucose results in increased expression of ATF4 protein] (PMID 34801538)
- Chlorogenic Acid inhibits the reaction [Glucose results in increased expression of ATF6 protein] (PMID 34801538)
- Chlorogenic Acid inhibits the reaction [[Streptozocin co-treated with Dietary Fats co-treated with Fructose] results in increased expression of ATF6 protein] (PMID 34801538)
- Chlorogenic Acid inhibits the reaction [Carbon Tetrachloride results in decreased expression of BAMBI mRNA] (PMID 23146752)
- Chlorogenic Acid inhibits the reaction [Carbon Tetrachloride results in decreased expression of BAMBI protein] (PMID 23146752)
- Chlorogenic Acid inhibits the reaction [Methotrexate results in increased expression of BAX protein] (PMID 28479099)
- Chlorogenic Acid inhibits the reaction [Glucose results in decreased expression of BCL2 protein] (PMID 34801538)
- Chlorogenic Acid inhibits the reaction [Methotrexate results in decreased expression of BCL2 protein] (PMID 28479099)
- Chlorogenic Acid inhibits the reaction [Glucose results in increased expression of CANX protein] (PMID 34801538)
- Chlorogenic Acid inhibits the reaction [[Streptozocin co-treated with Dietary Fats co-treated with Fructose] results in increased expression of CANX protein] (PMID 34801538)
- Chlorogenic Acid inhibits the reaction [Glucose results in increased expression of CASP12 protein] (PMID 34801538)
- Chlorogenic Acid inhibits the reaction [Glucose results in increased activity of CASP3 protein] (PMID 34801538)
- Chlorogenic Acid inhibits the reaction [Methotrexate results in increased activity of CASP3 protein] (PMID 28479099)
- Chlorogenic Acid inhibits the reaction [Methotrexate results in increased activity of CASP9 protein] (PMID 28479099)
- Chlorogenic Acid inhibits the reaction [[Cadmium Chloride results in increased abundance of Cadmium] which results in decreased activity of CAT protein] (PMID 31390532)
- Chlorogenic Acid inhibits the reaction [Methotrexate results in decreased activity of CAT protein] (PMID 28479099)
- Chlorogenic Acid inhibits the reaction [Carbon Tetrachloride results in increased expression of COL1A1 mRNA] (PMID 23146752)
- [geniposide co-treated with phellodendrine co-treated with magnoflorine co-treated with Chlorogenic Acid co-treated with crocin co-treated with Flavonoids co-treated with Berberine Alkaloids] inhibits the reaction [[COL2A1 protein co-treated with Freund's Adjuvant] results in decreased abundance of Amino Acids] (PMID 24709313)
- [geniposide co-treated with phellodendrine co-treated with magnoflorine co-treated with Chlorogenic Acid co-treated with crocin co-treated with Flavonoids co-treated with Berberine Alkaloids] inhibits the reaction [[COL2A1 protein co-treated with Freund's Adjuvant] results in decreased abundance of Pantothenic Acid] (PMID 24709313)
- [geniposide co-treated with phellodendrine co-treated with magnoflorine co-treated with Chlorogenic Acid co-treated with crocin co-treated with Flavonoids co-treated with Berberine Alkaloids] inhibits the reaction [[COL2A1 protein co-treated with Freund's Adjuvant] results in decreased abundance of phenylpyruvic acid] (PMID 24709313)
- [geniposide co-treated with phellodendrine co-treated with magnoflorine co-treated with Chlorogenic Acid co-treated with crocin co-treated with Flavonoids co-treated with Berberine Alkaloids] inhibits the reaction [[COL2A1 protein co-treated with Freund's Adjuvant] results in increased abundance of Allantoin] (PMID 24709313)
- [geniposide co-treated with phellodendrine co-treated with magnoflorine co-treated with Chlorogenic Acid co-treated with crocin co-treated with Flavonoids co-treated with Berberine Alkaloids] inhibits the reaction [[COL2A1 protein co-treated with Freund's Adjuvant] results in increased abundance of Amino Acids] (PMID 24709313)
- [geniposide co-treated with phellodendrine co-treated with magnoflorine co-treated with Chlorogenic Acid co-treated with crocin co-treated with Flavonoids co-treated with Berberine Alkaloids] inhibits the reaction [[COL2A1 protein co-treated with Freund's Adjuvant] results in increased abundance of Carnitine] (PMID 24709313)
- [geniposide co-treated with phellodendrine co-treated with magnoflorine co-treated with Chlorogenic Acid co-treated with crocin co-treated with Flavonoids co-treated with Berberine Alkaloids] inhibits the reaction [[COL2A1 protein co-treated with Freund's Adjuvant] results in increased abundance of Citric Acid] (PMID 24709313)
- [geniposide co-treated with phellodendrine co-treated with magnoflorine co-treated with Chlorogenic Acid co-treated with crocin co-treated with Flavonoids co-treated with Berberine Alkaloids] inhibits the reaction [[COL2A1 protein co-treated with Freund's Adjuvant] results in increased abundance of Creatine] (PMID 24709313)
- [geniposide co-treated with phellodendrine co-treated with magnoflorine co-treated with Chlorogenic Acid co-treated with crocin co-treated with Flavonoids co-treated with Berberine Alkaloids] inhibits the reaction [[COL2A1 protein co-treated with Freund's Adjuvant] results in increased abundance of Creatinine] (PMID 24709313)
- [geniposide co-treated with phellodendrine co-treated with magnoflorine co-treated with Chlorogenic Acid co-treated with crocin co-treated with Flavonoids co-treated with Berberine Alkaloids] inhibits the reaction [[COL2A1 protein co-treated with Freund's Adjuvant] results in increased abundance of phenylacetylglycine] (PMID 24709313)
- [geniposide co-treated with phellodendrine co-treated with magnoflorine co-treated with Chlorogenic Acid co-treated with crocin co-treated with Flavonoids co-treated with Berberine Alkaloids] inhibits the reaction [[COL2A1 protein co-treated with Freund's Adjuvant] results in increased abundance of Succinic Acid] (PMID 24709313)
- [geniposide co-treated with phellodendrine co-treated with magnoflorine co-treated with Chlorogenic Acid co-treated with crocin co-treated with Flavonoids co-treated with Berberine Alkaloids] inhibits the reaction [[COL2A1 protein co-treated with Freund's Adjuvant] results in increased abundance of Uric Acid] (PMID 24709313)
- [geniposide co-treated with phellodendrine co-treated with magnoflorine co-treated with Chlorogenic Acid co-treated with crocin co-treated with Flavonoids co-treated with Berberine Alkaloids] inhibits the reaction [[COL2A1 protein co-treated with Freund's Adjuvant] results in increased abundance of Uridine] (PMID 24709313)
- [geniposide co-treated with phellodendrine co-treated with magnoflorine co-treated with Chlorogenic Acid co-treated with crocin co-treated with Flavonoids co-treated with Berberine Alkaloids] inhibits the reaction [[COL2A1 protein co-treated with Freund's Adjuvant] results in increased secretion of IL1B protein] (PMID 24709313)
- Chlorogenic Acid inhibits the reaction [Glucose results in increased expression of DDIT3 protein] (PMID 34801538)
- Chlorogenic Acid inhibits the reaction [[Streptozocin co-treated with Dietary Fats co-treated with Fructose] results in increased expression of DDIT3 protein] (PMID 34801538)
- Chlorogenic Acid inhibits the reaction [Glucose results in increased phosphorylation of EIF2AK3 protein] (PMID 34801538)
- Chlorogenic Acid inhibits the reaction [[Streptozocin co-treated with Dietary Fats co-treated with Fructose] results in increased expression of EIF2AK3 protein] (PMID 34801538)
- Chlorogenic Acid inhibits the reaction [Glucose results in increased phosphorylation of EIF2S1 protein] (PMID 34801538)
- Chlorogenic Acid inhibits the reaction [Glucose results in increased phosphorylation of ERN1 protein] (PMID 34801538)
- Chlorogenic Acid inhibits the reaction [[Streptozocin co-treated with Dietary Fats co-treated with Fructose] results in increased expression of ERN1 protein] (PMID 34801538)
- Chlorogenic Acid inhibits the reaction [Glucose results in increased expression of ERO1A protein] (PMID 34801538)
- Chlorogenic Acid inhibits the reaction [[Cadmium Chloride results in increased abundance of Cadmium] which results in increased activity of GPT protein] (PMID 31390532)
- Chlorogenic Acid inhibits the reaction [Methotrexate results in increased activity of GPT protein] (PMID 28479099)
- Chlorogenic Acid inhibits the reaction [Methotrexate results in decreased activity of GSR protein] (PMID 28479099)
- Chlorogenic Acid results in decreased susceptibility to [[Streptozocin co-treated with Niacinamide] results in increased activity of HMGCR protein] (PMID 20696151)
- [tetrahydrocurcumin co-treated with Chlorogenic Acid] results in decreased susceptibility to [[Streptozocin co-treated with Niacinamide] results in increased activity of HMGCR protein] (PMID 20696151)
- Chlorogenic Acid inhibits the reaction [Glucose results in increased expression of HSPA5 protein] (PMID 34801538)
- Chlorogenic Acid inhibits the reaction [[Streptozocin co-treated with Dietary Fats co-treated with Fructose] results in increased expression of HSPA5 protein] (PMID 34801538)
- Chlorogenic Acid inhibits the reaction [Carbon Tetrachloride results in increased expression of IL1B mRNA] (PMID 23146752)
- Chlorogenic Acid inhibits the reaction [[Cadmium Chloride results in increased abundance of Cadmium] which results in increased expression of IL6 protein] (PMID 31390532)
- Chlorogenic Acid inhibits the reaction [Carbon Tetrachloride results in increased expression of IL6 mRNA] (PMID 23146752)
- Chlorogenic Acid inhibits the reaction [lipopolysaccharide, E. coli O26-B6 results in increased expression of ITGB2 protein] (PMID 21414398)
- Chlorogenic Acid results in decreased susceptibility to [[Streptozocin co-treated with Niacinamide] results in decreased activity of LCAT protein] (PMID 20696151)
- [tetrahydrocurcumin co-treated with Chlorogenic Acid] results in decreased susceptibility to [[Streptozocin co-treated with Niacinamide] results in decreased activity of LCAT protein] (PMID 20696151)
- Chlorogenic Acid results in decreased susceptibility to [[Streptozocin co-treated with Niacinamide] results in decreased activity of LPL protein] (PMID 20696151)
- [tetrahydrocurcumin co-treated with Chlorogenic Acid] results in decreased susceptibility to [[Streptozocin co-treated with Niacinamide] results in decreased activity of LPL protein] (PMID 20696151)
- Chlorogenic Acid inhibits the reaction [Glucose results in increased phosphorylation of MAPK8 protein] (PMID 34801538)
- Chlorogenic Acid inhibits the reaction [[Cadmium Chloride results in increased abundance of Cadmium] which results in increased expression of MT1 mRNA] (PMID 31390532)
- Chlorogenic Acid inhibits the reaction [[Cadmium Chloride results in increased abundance of Cadmium] which results in increased expression of MT1 protein] (PMID 31390532)
- Chlorogenic Acid inhibits the reaction [Carbon Tetrachloride results in increased expression of MYD88 mRNA] (PMID 23146752)
- Chlorogenic Acid inhibits the reaction [Carbon Tetrachloride results in increased expression of MYD88 protein] (PMID 23146752)
- Chlorogenic Acid inhibits the reaction [Carbon Tetrachloride results in decreased expression of and results in increased phosphorylation of NFKBIA protein] (PMID 23146752)
- Chlorogenic Acid inhibits the reaction [Carbon Tetrachloride results in increased expression of NOS2 mRNA] (PMID 23146752)
- Chlorogenic Acid inhibits the reaction [Carbon Tetrachloride results in increased expression of NOS2 protein] (PMID 23146752)
- Chlorogenic Acid inhibits the reaction [Methotrexate results in increased expression of NOS2 protein] (PMID 28479099)
- Chlorogenic Acid inhibits the reaction [[Streptozocin co-treated with Dietary Fats co-treated with Fructose] results in increased expression of NPPB protein] (PMID 34801538)
- Chlorogenic Acid inhibits the reaction [[Cadmium Chloride results in increased abundance of Cadmium] which results in decreased expression of OCLN mRNA] (PMID 31390532)
- Chlorogenic Acid inhibits the reaction [[Cadmium Chloride results in increased abundance of Cadmium] which results in decreased expression of OCLN protein] (PMID 31390532)
- Chlorogenic Acid inhibits the reaction [Glucose results in increased expression of P4HB protein] (PMID 34801538)
- Chlorogenic Acid inhibits the reaction [lipopolysaccharide, E. coli O26-B6 results in increased expression of PECAM1 protein] (PMID 21414398)
- Chlorogenic Acid inhibits the reaction [Carbon Tetrachloride results in increased expression of PTGS2 mRNA] (PMID 23146752)
- Chlorogenic Acid inhibits the reaction [Carbon Tetrachloride results in increased expression of PTGS2 protein] (PMID 23146752)
- Chlorogenic Acid inhibits the reaction [Methotrexate results in increased expression of PTGS2 protein] (PMID 28479099)
- Chlorogenic Acid inhibits the reaction [Glucose results in decreased expression of RETREG1 protein] (PMID 34801538)
- Chlorogenic Acid inhibits the reaction [Glucose results in increased expression of RTN3 protein] (PMID 34801538)
- Chlorogenic Acid inhibits the reaction [Glucose results in increased expression of SEC62 protein] (PMID 34801538)
- [Chlorogenic Acid co-treated with lipopolysaccharide, E. coli O26-B6] results in increased expression of SELL protein (PMID 21414398)
- Chlorogenic Acid inhibits the reaction [lipopolysaccharide, E. coli O26-B6 results in decreased expression of SELL protein] (PMID 21414398)
- Chlorogenic Acid inhibits the reaction [[Cadmium Chloride results in increased abundance of Cadmium] which results in increased expression of SLC11A2 mRNA] (PMID 31390532)
- Chlorogenic Acid inhibits the reaction [[Cadmium Chloride results in increased abundance of Cadmium] which results in increased expression of SLC11A2 protein] (PMID 31390532)
- Chlorogenic Acid inhibits the reaction [[Cadmium Chloride results in increased abundance of Cadmium] which results in decreased expression of TJP1 mRNA] (PMID 31390532)
- Chlorogenic Acid inhibits the reaction [[Cadmium Chloride results in increased abundance of Cadmium] which results in decreased expression of TJP1 protein] (PMID 31390532)
- Chlorogenic Acid inhibits the reaction [Carbon Tetrachloride results in increased expression of TLR4 mRNA] (PMID 23146752)
- Chlorogenic Acid inhibits the reaction [Carbon Tetrachloride results in increased expression of TLR4 protein] (PMID 23146752)
- Chlorogenic Acid inhibits the reaction [[Cadmium Chloride results in increased abundance of Cadmium] which results in increased expression of TNF protein] (PMID 31390532)
- Chlorogenic Acid inhibits the reaction [Carbon Tetrachloride results in increased expression of TNF mRNA] (PMID 23146752)
- Chlorogenic Acid inhibits the reaction [Glucose results in increased expression of TRAF2 protein] (PMID 34801538)
- Chlorogenic Acid inhibits the reaction [Glucose results in increased expression of XBP1 mRNA] (PMID 34801538)

Effects on cell and tissue processes:
- Chlorogenic Acid inhibits the reaction [[Glucose results in increased autophagosome assembly] which results in increased autophagosome], in Embryo, Mammalian, Myocytes, Cardiac, Cell Line (PMID 34801538)
- Chlorogenic Acid results in decreased cadmium ion transport, in Jejunum (PMID 31390532)
- Chlorogenic Acid inhibits the reaction [[Cadmium Chloride results in increased abundance of Cadmium] which results in decreased feeding behavior] (PMID 31390532)
- Chlorogenic Acid inhibits the reaction [Methotrexate results in decreased glutathione biosynthetic process], in Liver (PMID 28479099)
- Chlorogenic Acid inhibits the reaction [[Cadmium Chloride results in increased abundance of Cadmium] which results in decreased glutathione peroxidase activity], in Serum (PMID 31390532)
- Chlorogenic Acid inhibits the reaction [Methotrexate results in decreased glutathione peroxidase activity], in Liver (PMID 28479099)
- Chlorogenic Acid inhibits the reaction [lipopolysaccharide, E. coli O26-B6 results in increased heterotypic cell-cell adhesion], in Microvessels, Endothelial Cells, Cells, Cultured (PMID 21414398)
- Chlorogenic Acid inhibits the reaction [[Cadmium Chloride results in increased abundance of Cadmium] which results in increased inflammatory response], in Intestines (PMID 31390532)
- Chlorogenic Acid inhibits the reaction [Methotrexate results in increased lactate dehydrogenase activity], in Serum (PMID 28479099)
- Chlorogenic Acid inhibits the reaction [[Cadmium Chloride results in increased abundance of Cadmium] which results in increased L-aspartate:2-oxoglutarate aminotransferase activity], in Serum (PMID 31390532)
- Chlorogenic Acid inhibits the reaction [Methotrexate results in increased L-aspartate:2-oxoglutarate aminotransferase activity], in Serum (PMID 28479099)
- Chlorogenic Acid inhibits the reaction [[[Cadmium Chloride results in increased abundance of Cadmium] which results in increased lipid catabolic process] which results in increased abundance of Malondialdehyde], in Serum (PMID 31390532)
- Chlorogenic Acid inhibits the reaction [Methotrexate results in increased lipid catabolic process], in Liver (PMID 28479099)
- Chlorogenic Acid inhibits the reaction [FPR1 protein results in increased neutrophil migration], in Neutrophils (PMID 21414398)
- Chlorogenic Acid results in decreased neutrophil migration, in Neutrophils (PMID 21414398)
- Chlorogenic Acid results in increased positive regulation of estradiol secretion, in Granulosa Cells (PMID 29899696)
- FSHR protein affects the reaction [Chlorogenic Acid results in increased positive regulation of estradiol secretion], in Granulosa Cells (PMID 29899696)
- Chlorogenic Acid inhibits the reaction [Methotrexate results in decreased superoxide dismutase activity], in Liver (PMID 28479099)
- Chlorogenic Acid inhibits the reaction [[Cadmium Chloride results in increased abundance of Cadmium] which results in decreased tight junction organization], in Intestines (PMID 31390532)
